Type: synthetic organic

Targets:
OX1 receptor [HCRTR1] (antagonist; pKi 6.4; human; PMID 24478625)
OX2 receptor [HCRTR2] (antagonist, selective; pKi 8.4; human; PMID 24478625)

Ligand: LSN2424100